MNXR181376: alcohol dehydrogenase [NAD(P)+]

Reaction: NADH + (2E)-geranial = (4S)-perillyl alcohol + NAD(+)
Not balanced or not checked.
Compounds:
- NADH (MNXM10; chebi:57945), C21H27N7O14P2, charge -2, SMILES NC(=O)C1=CN([C@@H]2O[C@H](COP(=O)([O-])OP(=O)([O-])OC[C@H]3O[C@@H](N4C=NC5=C4N=CN=C5N)[C@H](O)[C@@H]3O)[C@@H](O)[C@H]2O)C=CC1
- (2E)-geranial (MNXM1368412; chebi:16980), C10H16O, charge 0, SMILES CC(C)=CCC/C(C)=C/C=O
- (4S)-perillyl alcohol (MNXM731537; chebi:10782), C10H16O, charge 0, SMILES C=C(C)[C@@H]1CC=C(CO)CC1
- NAD(+) (MNXM8; chebi:57540), C21H26N7O14P2, charge -1, SMILES NC(=O)C1=CC=C[N+]([C@@H]2O[C@H](COP(=O)([O-])OP(=O)([O-])OC[C@H]3O[C@@H](N4C=NC5=C4N=CN=C5N)[C@H](O)[C@@H]3O)[C@@H](O)[C@H]2O)=C1
EC numbers: 1.1.1.71 (alcohol dehydrogenase [NAD(P)(+)])

The same reaction in each source database:
- ModelSEED rxn36041 (alcohol dehydrogenase [NAD(P)+]; ALCOHOL-DEHYDROGENASE-NADP+-RXN.c.metaexp.CPD-261_GERANIAL_NAD_NADH; alcohol dehydrogenase [NAD(P)]; alcohol:NAD(P)+ oxidoreductase; aldehyde reductase (NADPH/NADH); retinal reductase): NAD + H+ + Perillyl alcohol = NADH + Geranial
